MNXR201310: reaction in the MetaNetX namespace

Reaction: UDP + a ganglioside beta-D-GlcNAc-(1->6)-GA1 + H(+) = UDP-N-acetyl-alpha-D-glucosamine + a ganglioside GA1
Mass and charge balanced.

The same reaction in each source database:
- Rhea 69691: a ganglioside GA1 + UDP-N-acetyl-alpha-D-glucosamine = a ganglioside beta-D-GlcNAc-(1->6)-GA1 + UDP + H(+)
